MNXR204483: reaction in the MetaNetX namespace

Reaction: D-glucuronate + cerivastatin-M1 = cerivastatin-M1-glucuronide + H2O
Mass and charge balanced.

The same reaction in each source database:
- VMH CRVSM1hr: Water + cerivastatin-M1-glucuronide => D-glucuronate + cerivastatin-M1
- VMH CVM1GLUC_GLCAASE: Water + cerivastatin-M1-glucuronide => D-glucuronate + cerivastatin-M1
- VMH CVM1GLUC_GLCAASEe: Water + cerivastatin-M1-glucuronide => D-glucuronate + cerivastatin-M1
- VMH CVM1GLUC_GLCAASEepp: Water + cerivastatin-M1-glucuronide => D-glucuronate + cerivastatin-M1
